Organism: Campylobacter jejuni subsp. jejuni serotype O:2 (strain ATCC 700819 / NCTC 11168)

Sub-pathway: AMP from ADP
Step 1 of 1: Adenylate kinase, gene adk (Cj0639c), UniProt Q9PHM8, EC 2.7.4.3
  AMP + ATP = 2 ADP [RHEA:12973]
  Location: Cytoplasm
  Function: Catalyzes the reversible transfer of the terminal phosphate group between ATP and AMP. Plays an important role in cellular energy homeostasis and in adenine nucleotide metabolism.
  Evidence for the pathway: by sequence model

Sub-pathway: AMP from adenine
Step 1 of 1: Adenine phosphoribosyltransferase, gene apt (Cj0927), UniProt Q9PP06, EC 2.4.2.7
  AMP + diphosphate = 5-phospho-alpha-D-ribose 1-diphosphate + adenine [RHEA:16609]
  Location: Cytoplasm
  Evidence for the pathway: by sequence model

Pathway: AMP biosynthesis via salvage pathway (purine metabolism) in Campylobacter jejuni subsp. jejuni serotype O:2 (strain ATCC 700819 / NCTC 11168).
